# Acyclovir (USP)
KEGG drug D00222
Also called: Aciclovir (JP19/INN); Sitavig (TN); Zovirax (TN)

[Properties]
* Formula: C8H11N5O3
* Exact mass: 225.0862
* Mol weight: 225.21

[Efficacy]
* Antiviral, DNA polymerase inhibitor

[Diseases]
* Herpes simplex virus infection
* Herpes zoster infection
* Chickenpox

[Targets]
* Herpesvirus DNA polymerase

[Pathways of the targets]
* Viral replication (ko03240)

[Metabolism]
* Transporter: SLC22A1, SLC22A6, SLC22A8

[Class]
* Antiviral
* DG02840  Anti-herpesvirus agent
* Transporter substrate
* DG02858  SLC22A1 substrate
* DG02859  SLC22A6 substrate
* DG02860  SLC22A8 substrate

[Products]
* ACYCLOVIR (A-S Medication Solutions), ACYCLOVIR (A-S Medication Solutions), ACYCLOVIR (A-S Medication Solutions), ACYCLOVIR (A-S Medication Solutions), ACYCLOVIR (A-S Medication Solutions), ACYCLOVIR (A-S Medication Solutions), ACYCLOVIR (A-S Medication Solutions), ACYCLOVIR (A-S Medication Solutions), ACYCLOVIR (A-S Medication Solutions), ACYCLOVIR (A-S Medication Solutions), ACYCLOVIR (A-S Medication Solutions), ACYCLOVIR (ACTAVIS PHARMA), ACYCLOVIR (ANI Pharmaceuticals), ACYCLOVIR (ATLANTIC BIOLOGICALS CORP.), ACYCLOVIR (ATLANTIC BIOLOGICALS CORP.), ACYCLOVIR (Actavis Pharma), ACYCLOVIR (Advagen Pharma Limited), ACYCLOVIR (Advanced Rx Pharmacy of Tennessee), ACYCLOVIR (Alembic Pharmaceuticals), ACYCLOVIR (Alembic Pharmaceuticals), ACYCLOVIR (American Health Packaging), ACYCLOVIR (American Health Packaging), ACYCLOVIR (Amneal Pharmaceuticals LLC), ACYCLOVIR (Amneal Pharmaceuticals LLC), ACYCLOVIR (Apotex Corp.), ACYCLOVIR (Apotex Corp.), ACYCLOVIR (Asclemed USA), ACYCLOVIR (Aurobindo Pharma Limited), ACYCLOVIR (Aurobindo Pharma Limited), ACYCLOVIR (AvPAK), ACYCLOVIR (Avet Pharmaceuticals), ACYCLOVIR (Bionpharma), ACYCLOVIR (Bryant Ranch Prepack), ACYCLOVIR (Bryant Ranch Prepack), ACYCLOVIR (Bryant Ranch Prepack), ACYCLOVIR (Bryant Ranch Prepack), ACYCLOVIR (Bryant Ranch Prepack), ACYCLOVIR (Bryant Ranch Prepack), ACYCLOVIR (Bryant Ranch Prepack), ACYCLOVIR (Bryant Ranch Prepack), ACYCLOVIR (Bryant Ranch Prepack), ACYCLOVIR (Bryant Ranch Prepack), ACYCLOVIR (Bryant Ranch Prepack), ACYCLOVIR (Bryant Ranch Prepack), ACYCLOVIR (Bryant Ranch Prepack), ACYCLOVIR (Bryant Ranch Prepack), ACYCLOVIR (Bryant Ranch Prepack), ACYCLOVIR (Bryant Ranch Prepack), ACYCLOVIR (Bryant Ranch Prepack), ACYCLOVIR (Bryant Ranch Prepack), ACYCLOVIR (Bryant Ranch Prepack), ACYCLOVIR (Bryant Ranch Prepack), ACYCLOVIR (Bryant Ranch Prepack), ACYCLOVIR (Bryant Ranch Prepack), ACYCLOVIR (Bryant Ranch Prepack), ACYCLOVIR (Bryant Ranch Prepack), ACYCLOVIR (Bryant Ranch Prepack), ACYCLOVIR (Bryant Ranch Prepack), ACYCLOVIR (Bryant Ranch Prepack), ACYCLOVIR (Cadila Pharmaceuticals Limited), ACYCLOVIR (Cadila Pharmaceuticals Limited), ACYCLOVIR (Camber Pharmaceuticals), ACYCLOVIR (Camber Pharmaceuticals), ACYCLOVIR (Cardinal Health 107), ACYCLOVIR (Cardinal Health 107), ACYCLOVIR (Carlsbad Technology), ACYCLOVIR (Carlsbad Technology), ACYCLOVIR (Chartwell Governmental & Specialty RX), ACYCLOVIR (Chartwell RX), ACYCLOVIR (Chartwell RX), ACYCLOVIR (Coupler LLC), ACYCLOVIR (Direct_Rx), ACYCLOVIR (Florida Pharmaceutical Products), ACYCLOVIR (Glenmark Pharmaceuticals), ACYCLOVIR (Golden State Medical Supply), ACYCLOVIR (Golden State Medical Supply), ACYCLOVIR (Heritage Pharmaceuticals Inc. d/b/a Avet Pharmaceuticals), ACYCLOVIR (Heritage Pharmaceuticals Inc. d/b/a Avet Pharmaceuticals), ACYCLOVIR (Macleods Pharmaceuticals Limited), ACYCLOVIR (Major Pharmaceuticals), ACYCLOVIR (Major Pharmaceuticals), ACYCLOVIR (Major Pharmaceuticals), ACYCLOVIR (Modavar Pharmaceuticals LLC), ACYCLOVIR (Modavar Pharmaceuticals LLC), ACYCLOVIR (Nivagen Pharmaceuticals), ACYCLOVIR (Nivagen Pharmaceuticals), ACYCLOVIR (Northstar Rx LLC), ACYCLOVIR (Northwind Health Company), ACYCLOVIR (Northwind Health Company), ACYCLOVIR (Northwind Health Company), ACYCLOVIR (NuCare Pharmaceuticals), ACYCLOVIR (NuCare Pharmaceuticals), ACYCLOVIR (NuCare Pharmaceuticals), ACYCLOVIR (NuCare Pharmaceuticals), ACYCLOVIR (NuCare Pharmaceuticals), ACYCLOVIR (NuCare Pharmaceuticals), ACYCLOVIR (NuCare Pharmaceuticals), ACYCLOVIR (NuCare Pharmaceuticals), ACYCLOVIR (NuCare Pharmaceuticals), ACYCLOVIR (NuCare Pharmaceuticals), ACYCLOVIR (NuCare Pharmaceuticals), ACYCLOVIR (NuCare Pharmaceuticals), ACYCLOVIR (NuCare Pharmaceuticals), ACYCLOVIR (NuCare Pharmaceuticals), ACYCLOVIR (NuCare Pharmaceuticals), ACYCLOVIR (PD-Rx Pharmaceuticals), ACYCLOVIR (PD-Rx Pharmaceuticals), ACYCLOVIR (PD-Rx Pharmaceuticals), ACYCLOVIR (Padagis Israel Pharmaceuticals), ACYCLOVIR (PharmPak), ACYCLOVIR (PharmPak), ACYCLOVIR (Preferred Pharmaceuticals), ACYCLOVIR (Preferred Pharmaceuticals), ACYCLOVIR (Preferred Pharmaceuticals), ACYCLOVIR (Preferred Pharmaceuticals), ACYCLOVIR (Proficient Rx LP), ACYCLOVIR (Proficient Rx LP), ACYCLOVIR (Proficient Rx LP), ACYCLOVIR (Proficient Rx LP), ACYCLOVIR (Proficient Rx LP), ACYCLOVIR (Proficient Rx LP), ACYCLOVIR (Proficient Rx LP), ACYCLOVIR (Proficient Rx LP), ACYCLOVIR (Proficient Rx LP), ACYCLOVIR (Proficient Rx LP), ACYCLOVIR (Proficient Rx LP), ACYCLOVIR (Proficient Rx LP), ACYCLOVIR (Proficient Rx LP), ACYCLOVIR (Proficient Rx LP), ACYCLOVIR (Quinn Pharmaceuticals), ACYCLOVIR (REMEDYREPACK), ACYCLOVIR (REMEDYREPACK), ACYCLOVIR (REMEDYREPACK), ACYCLOVIR (REMEDYREPACK), ACYCLOVIR (REMEDYREPACK), ACYCLOVIR (REMEDYREPACK), ACYCLOVIR (REMEDYREPACK), ACYCLOVIR (REMEDYREPACK), ACYCLOVIR (REMEDYREPACK), ACYCLOVIR (REMEDYREPACK), ACYCLOVIR (RedPharm Drug), ACYCLOVIR (Redpharm Drug), ACYCLOVIR (SQUARE PHARMACEUTICALS LIMITED), ACYCLOVIR (ST. MARY'S MEDICAL PARK PHARMACY), ACYCLOVIR (Solco Healthcare US), ACYCLOVIR (Sportpharm), ACYCLOVIR (St. Mary's Medical Park Pharmacy), ACYCLOVIR (Sun Pharmaceutical Industries), ACYCLOVIR (Sun Pharmaceutical Industries), ACYCLOVIR (Teva Pharmaceuticals USA), ACYCLOVIR (Torrent Pharmaceuticals Limited), ACYCLOVIR (Viona Pharmaceuticals), ACYCLOVIR (Viona Pharmaceuticals), ACYCLOVIR (Viona Pharmaceuticals), ACYCLOVIR (Westminster Pharmaceuticals), ACYCLOVIR (Xiromed), ACYCLOVIR (YILING PHARMACEUTICAL), ACYCLOVIR (YILING PHARMACEUTICAL), ACYCLOVIR (YILING PHARMACEUTICAL), ACYCLOVIR (Zydus Lifesciences Limited), ACYCLOVIR (Zydus Lifesciences Limited), ACYCLOVIR (Zydus Lifesciences Limited), ACYCLOVIR (Zydus Lifesciences Limited), ACYCLOVIR (Zydus Pharmaceuticals (USA)), ACYCLOVIR SUSPENSION (Novadoz Pharmaceuticals LLC)

[Classification]
* Anatomical Therapeutic Chemical (ATC) classification > D DERMATOLOGICALS > D06 ANTIBIOTICS AND CHEMOTHERAPEUTICS FOR DERMATOLOGICAL USE > D06B CHEMOTHERAPEUTICS FOR TOPICAL USE > D06BB Antivirals > D06BB03 Aciclovir
* Anatomical Therapeutic Chemical (ATC) classification > J ANTIINFECTIVES FOR SYSTEMIC USE > J05 ANTIVIRALS FOR SYSTEMIC USE > J05A DIRECT ACTING ANTIVIRALS > J05AB Nucleosides and nucleotides excl. reverse transcriptase inhibitors > J05AB01 Aciclovir
* Anatomical Therapeutic Chemical (ATC) classification > S SENSORY ORGANS > S01 OPHTHALMOLOGICALS > S01A ANTIINFECTIVES > S01AD Antivirals > S01AD03 Aciclovir
* USP drug classification > Antivirals > Antiherpetic Agents > Acyclovir
* USP drug classification > Dermatological Agents > Topical Anti-infectives > Antivirals, Dermatological > Acyclovir
* Therapeutic category of drugs in Japan > 1  Agents affecting nervous system and sensory organs > 13  Agents affecting sensory organs > 131  Ophthalmic agents > 1319  Others
* Therapeutic category of drugs in Japan > 6  Agents against pathologic organisms and parasites > 62  Chemotherapeutics > 625  Antivirals > 6250  Antivirals
* Classification of Japanese OTC drugs > Agents for integumentary system > 91 Antivirals
* Risk category of Japanese OTC drugs > First-class OTC drugs > Inorganic and organic chemicals > Aciclovir
* Drug groups > Antiviral > DG02840  Anti-herpesvirus agent > DG00406  Aciclovir
* Drug groups > Transporter substrate > DG02858  SLC22A1 substrate > DG00406  Aciclovir
* Drug groups > Transporter substrate > DG02859  SLC22A6 substrate > DG00406  Aciclovir
* Drug groups > Transporter substrate > DG02860  SLC22A8 substrate > DG00406  Aciclovir
* Drug classes > Antiviral > DG02840  Anti-herpesvirus agent
* Antimicrobials > Antivirals > Genome replication inhibitor > Herpesvirus DNA polymerase inhibitor
* Drugs listed in the Japanese Pharmacopoeia > Chemicals
* Drug metabolizing enzymes and transporters [br08309.html] > Drug transporters
* Prodrugs [br08324.html]
* Rx-to-OTC switch list in Japan [br08314.html]

[Comment]
* Same as: C06810
* Therapeutic category: 1319 6250
* ATC code: D06BB03 J05AB01 S01AD03
* Chemical structure group: DG00406
* Product (DG00406): D00222<JP/US> D02764<US>
* Product (mixture): D11627<US>

[Cross-references]
* CAS: 59277-89-3
* PubChem: 7847289
* ChEBI: 2453
* PDB-CCD: AC2[PDBj]
* LigandBox: D00222
* NIKKAJI: J11.247J
